# Substance P
KEGG compound C16094

## Properties
Sequence: Arg Pro Lys Pro Gln Gln Phe Phe Gly Leu Met-NH2
Type: Peptide
Organism: Homo sapiens

## Pathways
Neuroactive ligand signaling (map04082)

## Classification
Bioactive peptides > Neuropeptides > Tachykinin

## Cross-references
PubChem: 47205404
ChEBI: 80308
J-GLOBAL: J21.694A
